MNXR164337: reaction in the MetaNetX namespace

Reaction: 3 a [DhbF non-ribosomal peptide synthase] + corynebactin = 3 a 2,3-dihydroxybenzoyl-glycyl-L-threonyl-[DhbF non-ribosomal peptide synthase]
Mass and charge balanced.
EC numbers: 2.3.1

The same reaction in each source database:
- MetaCyc RXN-19462: 3 a 2,3-dihydroxybenzoyl-glycyl-L-threonyl-[DhbF non-ribosomal peptide synthase] => bacillibactin + 3 a [DhbF non-ribosomal peptide synthase]
